Madcam1 (MGI:MGI:103579)
GO-CAM causal activity model. Organism: Mus musculus.

Annotated activities:
- Madcam1 acts causally upstream of or within keratinocyte differentiation (occurs in hair follicle) [PMID 12230506]
- Madcam1 acts causally upstream of or within leukocyte migration [PMID 15484189]